putrescine degradation IV

Organisms with evidence: Arabidopsis thaliana col, Kocuria rosea, Pisum sativum
Source: MetaCyc

Identifier: PWY-2
Pathway class: Putrescine Degradation
Expected taxonomic range: Viridiplantae; Actinobacteria
References: PMID 4873311, 4341347, 1409623, 8223591, 2185470, 3157043

Summary:
General Backround

Polyamines (the most common of which are putrescine, spermidine and spermine), a group of positively charged small molecules present in virtually in all living organisms, have been implicated in many biological processes, including binding to nucleic acids, stabilizing membranes, and stimulating several enzymes [PMID 3157043, 4873311, 1409623, 2185470]. Although polyamines are clearly necessary for optimal cell growth, a surplus of polyamines can cause inhibition of growth and protein synthesis [PMID 8223591], and thus a balance is desired between the production and breakdown of polyamines

Several metabolic pathways for the degradation of putrescine are known.

About This Pathway

The unique feature of this variation is the enzyme catalyzing the first step, putrescine oxidase. While similar pathways in other bacteria utilize an aminotransferase for the oxidation of putrescine to 4-aminobutanal, Kocuria rosea posseses a putrescine oxidase, catalyzing a hydrogen peroxide generating reaction similar to other diamine oxidases. However, this enzyme differs strikingly from animal and plant diamine oxidases in both its substrates and inhibitor specificities [PMID 4341347].

The original literature focused on putrescine oxidase rather than the putrescine degradation pathway of Kocuria rosea, and as a result, the downstream steps are not known. The enzyme was shown to generate 1-pyrroline in vitro. This compound is spontaneously formed from 4-aminobutanal, which is assumed to be the real product of this enzyme. The fate of 4-aminobutanal, though, is unclear. It is likely that Kocuria rosea, like most other bacteria, posseses a 4-aminobutyraldehyde dehydrogenase that can convert it to 4-aminobutanoate, but there is no data to support it.

Reactions in order:
1. oxygen + H2O + putrescine => ammonium + hydrogen peroxide + 4-aminobutanal (EC 1.4.3.10; PUTRESCINE-OXIDASE-RXN)
   enzyme: putrescine oxidase [Pisum sativum], encoded by DAO1 (Q9SXW5); cofactors: a quinone, Cu2+; inhibited by phenylhydrazine (irreversible); located in extracellular space
   enzyme: putrescine oxidase [Kocuria rosea], encoded by puo (P40974); cofactors: FAD; inhibited by hydroxylamine, iproniazid, p-chloromercuribenzoate, cadaverine (noncompetitive)
   enzyme: putrescine oxidase [Arabidopsis thaliana], encoded by AO1 (At4g14940); inhibited by semicarbazide (irreversible); located in nucleus
2. 4-aminobutanal + NAD+ + H2O => 4-aminobutanoate + NADH + 2 H+ (EC 1.2.1.19; AMINOBUTDEHYDROG-RXN)
   enzyme: 4-aminobutyraldehyde dehydrogenase [Pseudomonas aeruginosa], encoded by kauB (Q9HTP2)
   enzyme: γ-aminobutyraldehyde dehydrogenase [Escherichia coli], encoded by patD (b1444); located in cytosol
   enzyme: 4-aminobutyraldehyde dehydrogenase [Arabidopsis thaliana], encoded by ALDH10A9 (At3g48170); located in peroxisome
   enzyme: 4-trimethylaminobutyraldehyde dehydrogenase [Homo sapiens], encoded by ALDH9A1 (P49189)
   enzyme: aminobutyraldehyde dehydrogenase [Escherichia coli], encoded by puuC (b1300); located in cytosol
   enzyme: aminobutyraldehyde dehydrogenase, gene not recorded (protein aminobutyraldehyde dehydrogenase subunit)
3. 4-aminobutanal <=> 1-pyrroline + H2O (EC 2.6.1.82; RXN-6423; spontaneous)
   follows step 1

Genes (8): DAO1, puo, AO1, kauB, patD, ALDH10A9, ALDH9A1, puuC
